Analysis of Flavonoids and the Flavonoid Structural Genes in Brown Fiber of Upland Cotton
Analysis of Flavonoids and the Flavonoid Structural Genes in Brown Fiber of Upland Cotton. Hongjie Feng, et al. PLoS One. 2013;8(3):e58820. PMC3602603, F1

C4H: Cinnamate-4-hydroxylase; 4CL: 4-Coumarate acyl-COA ligase; CHS: chalcone synthase; CHI: chalcone isomerase; F3′H: flavonoid-3′-hydroxylase; F3′5′H: flavonoid-3′5′-hydroxylase; FLS: flavonol synthase; DFR: dihydroflavonol reductase; ANS: Anthocyanidin synthase; 3GT: 3-O-glucosyltransferase.
